nocathiacin I biosynthetic gene cluster from Actinokineospora fastidiosa (MIBiG BGC0000608)

Organism: Actinokineospora fastidiosa (NCBI taxon 1816)
Biosynthetic class: ribosomal, RiPP (RiPP type Thiopeptide)
Locus: HM236314.1
Annotation: completeness unknown, quality questionable.

Compounds
nocathiacin I: C61H60N14O18S5, 1436.2814 Da; SMILES C[C@H]1[C@H]([C@@](C[C@@H](O1)O[C@H]2[C@@H]3[C@H]4C5=NC(=CS5)C(=O)N[C@@H](COC(=O)C6=C(CO3)C7=C(COC2=O)C=CC=C7N6O)C8=NC(=CS8)C9=NC(=C(C=C9C1=NC(=CS1)C(=O)N[C@H](C(=O)N/C(=C(\C)/OC)/C1=NC(=CS1)C(=O)N4)[C@@H](C)O)O)C1=NC(=CS1)C(=O)NC(=C)C(=O)N)(C)O)N(C)C; bioactivity: anti-Gram-positive at 0.001 µg/mL; structure evidence: NMR [doi:10.7164/antibiotics.56.232]; database ids npatlas:NPA016398

Genes, in cluster order
ADH93698.1 (397 aa, - strand): NocE. predicted role: biosynthetic; domains PF06968
ADH93699.1 (49 aa, + strand): NocA. predicted role: biosynthetic; domains thiostrepton
ADH93700.1 (391 aa, + strand): NocB. predicted role: biosynthetic; domains PF04055
ADH93701.1 (313 aa, + strand): NocC. predicted role: biosynthetic; domains Lant_dehydr_C

References: PMID 21107653, doi:10.7164/antibiotics.56.232, doi:10.7164/antibiotics.56.226